Reactions with no subsystem in Dolosigranulum pigrum (part 1 of 7)
Subsystem of iDPM21RW: Model of Dolosigranulum pigrum 83VPs KB5 (BioModels MODEL2012220003), a genome-scale metabolic model of Dolosigranulum pigrum. It holds 1032 reactions and 418 genes.

1. S-Propane-1,2-diol facilitated transport
   (S)-Propane-1,2-diol [extracellular space] <=> (S)-Propane-1,2-diol [cytosol]

2. Lacaldehyde reductase (S-propane-1,2-diol forming), EC 1.1.1.77
   H+ + L-Lactaldehyde + NADH <=> (S)-Propane-1,2-diol + NAD+  (cytosol)
   Genes: WP_143333867.1

3. 1,4-alpha-D-glucan transport via diffusion (extracellular to periplasm) irreversible, EC 2.4.1.161
   1,4-alpha-D-glucan [extracellular space] => 1,4-alpha-D-glucan [periplasm]

4. 1,4-alpha-D-glucan transport via ABC system (periplasm)
   ATP [cytosol] + H2O [cytosol] + 1,4-alpha-D-glucan [periplasm] => 1,4-alpha-D-glucan [cytosol] + ADP [cytosol] + H+ [cytosol] + Phosphate [cytosol]
   Genes: WP_111950235.1

5. Alpha-amylase
   1,4-alpha-D-glucan => Maltohexaose  (cytosol)
   Genes: WP_112787103.1

6. Maltodextrin glucosidase (maltohexaose), EC 3.2.1.20
   H2O + Maltohexaose => D-Glucose + Maltopentaose  (cytosol)
   Genes: WP_143333789.1 or WP_143333885.1

7. protein-N(pi)-phosphohistidine:D-glucose 6-phosphotransferase
   Protein N(pi)-phospho-L-histidine + H+ + D-Glucose <=> A [protein]-L-histidine + D-Glucose 6-phosphate  (cytosol)
   Genes: WP_143333120.1 or WP_004635926.1

8. Arbutin 6-phosphate glucohydrolase, EC 3.2.1.86
   Arbutin 6-phosphate + H2O <=> D-Glucose 6-phosphate + Hydroquinone  (cytosol)
   Genes: WP_143333128.1 or WP_004636688.1

9. Glucose 6-phosphate dehydrogenase, EC 1.1.1.363, 1.1.1.49
   D-Glucose 6-phosphate + NADP+ <=> 6-phospho-D-glucono-1,5-lactone + H+ + NADPH  (cytosol)
   Genes: WP_143333415.1

10. Beta-D-Glucose-6-phosphate NADP+ 1-oxoreductase, EC 1.1.1.363, 1.1.1.49
   NADP+ + Beta D glucose 6 phosphate <=> 6-phospho-D-glucono-1,5-lactone + H+ + NADPH  (cytosol)
   Genes: WP_143333415.1 or WP_004636264.1

11. Glucose 6 phosphate isomerase, EC 5.1.3.15, 5.3.1.9
   D-Glucose 6-phosphate <=> Beta D glucose 6 phosphate  (cytosol)
   Genes: WP_111952199.1

12. Salicin 6-phosphate glucohydrolase
   H2O + Salicin 6-phosphate <=> Beta D glucose 6 phosphate + 2-(Hydroxymethyl)phenol  (cytosol)
   Genes: WP_143333128.1 or WP_004636688.1

13. Phosphofructokinase (s7p), EC 3.2.1.86
   H2O + Salicin 6-phosphate <=> 2-(Hydroxymethyl)phenol + D-Glucose 6-phosphate  (cytosol)
   Genes: WP_143333121.1 or WP_004227082.1

14. Myo Inositol 1 phosphate synthase, EC 5.5.1.4
   D-Glucose 6-phosphate => 1D-myo-Inositol 1-phosphate  (cytosol)

15. Glucose-6-phosphate isomerase, EC 5.3.1.9
   D-Glucose 6-phosphate <=> D-Fructose 6-phosphate  (cytosol)
   Genes: WP_111952199.1

16. D-fructose 6-phosphate phosphatase
   D-Fructose 6-phosphate + H2O => D-Fructose + Phosphate  (cytosol)
   Genes: WP_143333133.1

17. D sorbitol dehydrogenase D fructose producing, EC 1.1.1.14, 1.1.1.15
   NAD+ + Sorbitol <=> D-Fructose + H+ + NADH  (cytosol)
   Genes: WP_111952043.1 or WP_004237690.1

18. Glutamine-fructose-6-phosphate transaminase, EC 2.6.1.16
   D-Fructose 6-phosphate + L-Glutamine => D-Glucosamine 6-phosphate + L-Glutamate  (cytosol)
   Genes: WP_143333295.1

19. D-glucosamine-6-phosphate aminohydrolase (ketol isomerizing), EC 3.5.99.6
   D-Glucosamine 6-phosphate + H2O <=> Beta-D-Fructose 6-phosphate + Ammonium  (cytosol)
   Genes: WP_004636550.1

20. Growth
   0.000215957 10-Formyltetrahydrofolate + 0.497466 L-Alanine + 0.000215957 S-Adenosyl-L-methionine + 0.286451 L-Arginine + 0.233442 L-Asparagine + 0.233442 L-Aspartate + 52.4155 ATP + 0.129292 CTP + 0.0886878 L-Cysteine + 0.000215957 FAD + 0.254849 L-Glutamine + 0.254849 L-Glutamate + 0.59329 Glycine + 0.208303 GTP + 47.0666 H2O + 0.0917461 L-Histidine + 0.281354 L-Isoleucine + 0.436303 L-Leucine + 0.332324 L-Lysine + 0.148832 L-Methionine + 0.000215957 5,10-Methylenetetrahydrofolate + 9.68419e-05 Menaquinol 8 + 0.179414 L-Phenylalanine + 0.214074 L-Proline + 0.000215957 Pyridoxal 5'-phosphate + 0.000215957 Riboflavin + 0.208977 L-Serine + 0.000215957 5,6,7,8-Tetrahydrofolate + 0.000215957 Thiamine diphosphate + 0.245675 L-Threonine + 0.0550478 L-Tryptophan + 0.133541 L-Tyrosine + 0.0968419 Undecaprenyl-diphospho-N-acetylmuramoyl-(N-acetylglucosamine)-L-ala-D-glu-meso-2,6-diaminopimeloyl-D-ala-D-ala + 0.139553 UTP + 0.409798 L-Valine + 0.0149213 DATP + 0.0153649 DTTP + 0.0107282 DCTP + 0.0094199 DGTP + 0.00314505 NAD+ + 0.00281387 NADP+ + 0.00314027 NADH + 0.00272865 CoA + 0.00281004 NADPH + 0.00603506 AMP + 0.0239315 Pyruvate + 0.0126249 Phosphoenolpyruvate + 0.00258626 Acetyl-CoA + 0.115494 Ammonium + 2.06692 H+ + 0.09062 Sodium + 0.0587632 Chloride + 0.0373056 Fe2+ + 0.0216872 Sulfate + 0.0532845 Potassium + 0.0327846 Cu2+ + 0.051982 Calcium + 0.0857162 Magnesium + 0.0379215 Mn2+ + 0.0354952 Nickel + 0.0353508 Co2+ + 0.0318509 Zinc + 0.0373056 Fe3+ => 52.2462 ADP + 52.242 Phosphate + 0.749462 Diphosphate  (cytosol)

21. Asp-tRNA(Asn):L-glutamine amido-ligase (ADP-forming), EC 6.3.5.6
   ATP + L-Glutamine + H2O + L-Aspartyl-tRNA(Asp) <=> L-Asparaginyl-tRNA(Asn) + ADP + H+ + Phosphate + L-Glutamate  (cytosol)
   Genes: WP_001047678.1

22. Phosphofructokinase, EC 2.7.1.11
   ATP + D-Fructose 6-phosphate => ADP + D-Fructose 1,6-bisphosphate + H+  (cytosol)
   Genes: WP_004635766.1

23. fructose-6-phosphate aldolase, EC 4.1.2
   D-Fructose 6-phosphate <=> Dihydroxyacetone + Glyceraldehyde 3-phosphate  (cytosol)
   Genes: WP_004636539.1

24. Pyridoxal-5-phosphate synthase
   Glyceraldehyde 3-phosphate + L-Glutamine + Alpha-D-Ribose 5-phosphate => L-Glutamate + H+ + 3 H2O + Phosphate + Pyridoxal 5'-phosphate  (cytosol)

25. D-alanine transaminase
   D-Alanine + Pyridoxal 5'-phosphate => Pyridoxamine 5'-phosphate + Pyruvate  (cytosol)
   Genes: WP_143333505.1

26. Pyruvate dehydrogenase (lipoamide), EC 1.2.4.1
   H+ + Pyruvate + Lipoamide => CO2 + S-Acetyldihydrolipoamide  (cytosol)
   Genes: WP_143333137.1

27. Pyruvate dehydrogenase (dihydrolipoamide) reversible, EC 2.3.1.12, 2.3.1.168
   CoA + S-Acetyldihydrolipoamide <=> Acetyl-CoA + Dihydrolipoamide  (cytosol)

28. Acetyl-CoA C-acyltransferase (hexanoyl-CoA) (r), EC 2.3.1.9
   Acetyl-CoA + Hexanoyl-CoA (n-C6:0CoA) <=> 3-Oxooctanoyl-CoA + CoA  (cytosol)
   Genes: WP_143333054.1

29. Acetyl-CoA acyltransferase (hexadecanoyl-CoA), (r)
   3-Oxooctadecanoyl-CoA + CoA <=> Acetyl-CoA + Palmitoyl-CoA (n-C16:0CoA)  (cytosol)

30. Glucosamine-1-phosphate N-acetyltransferase, EC 2.3.1.4, 2.3.1.157
   Acetyl-CoA + D-Glucosamine 1-phosphate => N-Acetyl-D-glucosamine 1-phosphate + CoA + H+  (cytosol)
   Genes: WP_112791065.1

31. UDP-N-acetylglucosamine diphosphorylase, EC 2.7.7.23
   N-Acetyl-D-glucosamine 1-phosphate + H+ + UTP => Diphosphate + UDP-N-acetyl-D-glucosamine  (cytosol)
   Genes: WP_112791065.1

32. UDP-N-acetylglucosamine-N-acetylmuramyl-(pentapeptide)pyrophosphoryl-undecaprenol N-acetylglucosamine transferase, EC 2.4.1.227
   UDP-N-acetyl-D-glucosamine + Undecaprenyl-diphospho-N-acetylmuramoyl-L-alanyl-D-glutamyl-meso-2,6-diaminopimeloyl-D-alanyl-D-alanine => H+ + Undecaprenyl-diphospho-N-acetylmuramoyl-(N-acetylglucosamine)-L-ala-D-glu-meso-2,6-diaminopimeloyl-D-ala-D-ala + UDP  (cytosol)
   Genes: WP_143333566.1

33. Murein polymerizing transglycosylase
   2 Undecaprenyl-diphospho-N-acetylmuramoyl-(N-acetylglucosamine)-L-ala-D-glu-meso-2,6-diaminopimeloyl-D-ala-D-ala [cytosol] => 2 H+ [cytosol] + 2 Undecaprenyl diphosphate [cytosol] + Two linked disacharide pentapeptide murein units (uncrosslinked, middle of chain) [periplasm]
   Genes: WP_143333476.1 or WP_143333569.1

34. Murein crosslinking transpeptidase 1A:(A2pm->D-ala) (periplasm)
   Two linked disacharide pentapeptide murein units (uncrosslinked, middle of chain) => D-Alanine + Two disacharide linked murein units, pentapeptide crosslinked tetrapeptide (A2pm->D-ala) (middle of chain)  (periplasm)
   Genes: WP_143333421.1

35. D-Alanine transport via diffusion (extracellular to periplasm)
   D-Alanine [extracellular space] <=> D-Alanine [periplasm]

36. Murein D,D-carboxypeptidase (murein5px4p) (periplasm), EC 3.4.16.4
   H2O + Two disacharide linked murein units, pentapeptide crosslinked tetrapeptide (A2pm->D-ala) (middle of chain) => D-Alanine + Two disacharide linked murein units, tetrapeptide corsslinked tetrapeptide (A2pm->D-ala) (middle of chain)  (periplasm)
   Genes: WP_143333099.1

37. Murein D,D-endopeptidase (murein4px4p) (periplasm)
   H2O + Two disacharide linked murein units, tetrapeptide corsslinked tetrapeptide (A2pm->D-ala) (middle of chain) => Two linked disacharide tetrapeptide murein units (uncrosslinked, middle of chain)  (periplasm)

38. Murein lytic transglycosylase (murein4p4p) (periplasm)
   Two linked disacharide tetrapeptide murein units (uncrosslinked, middle of chain) => 2 N-Acetyl-D-glucosamine(anhydrous)N-Acetylmuramyl-tetrapeptide  (periplasm)

39. N-Acetyl-D-glucosamine(anhydrous)N-Acetylmuramyl-tetrapeptide amidase (periplasm)
   N-Acetyl-D-glucosamine(anhydrous)N-Acetylmuramyl-tetrapeptide + H2O => L-alanine-D-glutamate-meso-2,6-diaminoheptanedioate-D-alanine + N-Acetyl-D-glucosamine(anhydrous)N-Acetylmuramic acid  (periplasm)

40. Tetrapeptide (LalaDgluMdapDala) transport via ABC system (periplasm)
   ATP [cytosol] + H2O [cytosol] + L-alanine-D-glutamate-meso-2,6-diaminoheptanedioate-D-alanine [periplasm] => L-alanine-D-glutamate-meso-2,6-diaminoheptanedioate-D-alanine [cytosol] + ADP [cytosol] + H+ [cytosol] + Phosphate [cytosol]
   Genes: (WP_004636556.1 and WP_143333863.1) or (WP_004636554.1 and WP_004636556.1 and WP_143333863.1)

41. Tetrapeptide L,D-carboxypeptidase
   L-alanine-D-glutamate-meso-2,6-diaminoheptanedioate-D-alanine + H2O => L-alanine-D-glutamate-meso-2,6-diaminoheptanedioate + D-Alanine  (cytosol)
   Genes: WP_143333405.1

42. L-alanyl-gamma-D-glutamyl-meso-diaminopimelate hydrolase
   L-alanine-D-glutamate-meso-2,6-diaminoheptanedioate + H2O => Meso-2,6-Diaminoheptanedioate + L-alanine-D-glutamate  (cytosol)

43. UDP-N-acetylmuramoyl-L-alanyl-D-glutamyl-meso-2,6-diaminopimelate synthetase, EC 6.3.2.13
   Meso-2,6-Diaminoheptanedioate + ATP + UDP-N-acetylmuramoyl-L-alanyl-D-glutamate => ADP + H+ + Phosphate + UDP-N-acetylmuramoyl-L-alanyl-D-gamma-glutamyl-meso-2,6-diaminopimelate  (cytosol)
   Genes: WP_143333257.1 or WP_143333791.1

44. UDP-N-acetylmuramoyl-L-alanyl-D-glutamyl-meso-2,6-diaminopimeloyl-D-alanyl-D-alanine synthetase, EC 6.3.2.10
   D-Alanyl-D-alanine + ATP + UDP-N-acetylmuramoyl-L-alanyl-D-gamma-glutamyl-meso-2,6-diaminopimelate => ADP + H+ + Phosphate + UDP-N-acetylmuramoyl-L-alanyl-D-glutamyl-meso-2,6-diaminopimeloyl-D-alanyl-D-alanine  (cytosol)
   Genes: WP_143333142.1 or WP_007721668.1

45. Phospho-N-acetylmuramoyl-pentapeptide-transferase (meso-2,6-diaminopimelate), EC 2.7.8.13
   Undecaprenyl phosphate + UDP-N-acetylmuramoyl-L-alanyl-D-glutamyl-meso-2,6-diaminopimeloyl-D-alanyl-D-alanine => Undecaprenyl-diphospho-N-acetylmuramoyl-L-alanyl-D-glutamyl-meso-2,6-diaminopimeloyl-D-alanyl-D-alanine + UMP  (cytosol)
   Genes: WP_143333568.1

46. Phospho-N-acetylmuramoyl-pentapeptide-transferase (gamma-glutamate), EC 2.7.8.13
   Undecaprenyl phosphate + UDP-N-acetylmuramoyl-L-alanyl-gamma-D-glutamyl-L-lysyl-D-alanyl-D-alanine <=> Undecaprenyl-diphospho-N-acetylmuramoyl-L-alanyl-gamma-D-glutamyl-L-lysyl-D-alanyl-D-alanine + UMP  (cytosol)
   Genes: WP_143333568.1 or WP_004635748.1

47. UDP-N-acetylglucosamine-N-acetylmuramyl-(pentapeptide)pyrophosphoryl-undecaprenol N-acetylglucosamine transferase
   UDP-N-acetyl-D-glucosamine + Undecaprenyl-diphospho-N-acetylmuramoyl-L-alanyl-gamma-D-glutamyl-L-lysyl-D-alanyl-D-alanine <=> Undecaprenyl-diphospho-N-acetylmuramoyl-(N-acetylglucosamine)-L-alanyl-gamma-D-glutamyl-L-lysyl-D-alanyl-D-alanine + UDP + H+  (cytosol)
   Genes: WP_004635750.1

48. Glutamine synthetase (uaaGgla), EC 6.3.1.2, 6.3.5.-
   ATP + Ammonium + Undecaprenyl-diphospho-N-acetylmuramoyl-(N-acetylglucosamine)-L-alanyl-gamma-D-glutamyl-L-lysyl-D-alanyl-D-alanine => Undecaprenyl-diphospho-N-acetylmuramoyl-(N-acetylglucosamine)-L-alanyl-D-isoglutaminyl-L-lysyl-D-alanyl-D-alanine + ADP + H+ + Phosphate  (cytosol)
   Genes: WP_004635785.1

49. L-alanyl-gamma-glutamate epimerase, EC 5.1.1.20
   L-alanine-D-glutamate <=> L-alanine-L-glutamate  (cytosol)

50. L-alanyl-gamma-L-glutamate peptidase, EC 3.4.13.18
   L-alanine-L-glutamate + H2O => L-Alanine + L-Glutamate  (cytosol)

51. L alanine reversible transport via proton symport
   L-Alanine [extracellular space] + H+ [extracellular space] <=> L-Alanine [cytosol] + H+ [cytosol]
   Genes: WP_143333386.1 or WP_143333767.1

52. Alanine transaminase
   L-Alanine + Pyridoxal 5'-phosphate => Pyridoxamine 5'-phosphate + Pyruvate  (cytosol)
   Genes: WP_143333505.1

53. Pyruvate synthase
   CoA + 2 Flavodoxin semi oxidized + Pyruvate => Acetyl-CoA + CO2 + 2 Flavodoxin reduced + H+  (cytosol)

54. HMGCOASi
   Acetoacetyl-CoA + Acetyl-CoA + H2O => CoA + H+ + Hydroxymethylglutaryl CoA  (cytosol)
   Genes: WP_143333701.1

55. HMGCOARi
   2 H+ + 2 NADPH + Hydroxymethylglutaryl CoA => CoA + 2 NADP+ + R Mevalonate  (cytosol)
   Genes: WP_143333699.1

56. Mevalonate kinase  ctp, EC 2.7.1.36
   CTP + R Mevalonate => CDP + H+ + R 5 Phosphomevalonate  (cytosol)
   Genes: WP_111973617.1

57. Ribonucleoside-diphosphate reductase (CDP) (glutaredoxin)
   CDP + Glutaredoxin (reduced) => DCDP + Glutaredoxin (oxidized) + H2O  (cytosol)
   Genes: WP_004635433.1 or (WP_004635433.1 and WP_143333802.1)

58. Glutaredoxin reductase, EC 1.8.4.2
   Glutaredoxin (oxidized) + 2 Reduced glutathione => Glutaredoxin (reduced) + Oxidized glutathione  (cytosol)

59. Ribonucleoside-diphosphate reductase (ADP) (glutaredoxin)
   ADP + Glutaredoxin (reduced) => DADP + Glutaredoxin (oxidized) + H2O  (cytosol)
   Genes: WP_004635433.1 or (WP_004635433.1 and WP_143333802.1)

60. Adenylate kinase (d form)
   DAMP + DATP <=> 2 DADP  (cytosol)
   Genes: WP_004635009.1

61. Guanylate kinase  GMPdATP, EC 2.7.4.8
   DATP + GMP <=> DADP + GDP  (cytosol)
   Genes: WP_040376840.1

62. Ribonucleoside-diphosphate reductase (GDP) (glutaredoxin)
   GDP + Glutaredoxin (reduced) => DGDP + Glutaredoxin (oxidized) + H2O  (cytosol)
   Genes: WP_004635433.1 or (WP_004635433.1 and WP_143333802.1)

63. Ribonucleoside-diphosphate reductase (UDP) (glutaredoxin)
   Glutaredoxin (reduced) + UDP => DUDP + Glutaredoxin (oxidized) + H2O  (cytosol)
   Genes: WP_004635433.1 or (WP_004635433.1 and WP_143333802.1)

64. SCYSSL_1
   2 Reduced glutathione + S-Sulfo-L-cysteine <=> L-Cysteine + Oxidized glutathione + H+ + Sulfite  (cytosol)

65. Cysteine synthase  Thiosulfate, EC 4.2.99.8, 2.5.1.47, 2.5.1.49
   O-Acetyl-L-serine + Reduced thioredoxin + Thiosulfate <=> Acetate + L-Cysteine + H+ + Sulfite + Oxidized thioredoxin  (cytosol)

66. L-cysteine export via ABC system (cytoplasm to periplasm), EC 3.6.3.21
   ATP [cytosol] + L-Cysteine [cytosol] + H2O [cytosol] => ADP [cytosol] + H+ [cytosol] + Phosphate [cytosol] + L-Cysteine [periplasm]
   Genes: WP_143333242.1

67. L-cysteine uptake via ABC system (periplasm), EC 3.6.3.21
   ATP [cytosol] + H2O [cytosol] + L-Cysteine [periplasm] => ADP [cytosol] + L-Cysteine [cytosol] + H+ [cytosol] + Phosphate [cytosol]
   Genes: WP_143333763.1

68. Cysteine desulfurase
   L-Cysteine => L-Alanine + Sulfur  (cytosol)
   Genes: WP_143333611.1

69. L-Alanine:tRNA(Ala) ligase (AMP-forming), EC 6.1.1.7
   TRNA(Ala) + ATP + L-Alanine => L-Alanyl-tRNA(Ala) + AMP + Diphosphate  (cytosol)
   Genes: WP_004636765.1

70. Sulfur diffusion
   Sulfur [extracellular space] <=> Sulfur [cytosol]
   Genes: none (spontaneous)

71. Cysteine lyase (nadph)
   L-Cysteine + H+ + NADPH => L-Alanine + Hydrogen sulfide + NADP+  (cytosol)
   Genes: WP_143333752.1

72. H2St
   Hydrogen sulfide [extracellular space] <=> Hydrogen sulfide [cytosol]
   Genes: none (spontaneous)

73. ISC Cysteine desulfuration
   L-Cysteine + IscS sulfur acceptor protein => L-Alanine + IscS with bound sulfur  (cytosol)
   Genes: WP_143333534.1 or WP_143333611.1

74. ISC [2Fe-2S] regeneration
   [2Fe-1S] desulfurated iron-sulfur cluster + IscS with bound sulfur + IscU scaffold protein => 4 H+ + IscS sulfur acceptor protein + IscU with bound [2Fe-2S] cluster  (cytosol)
   Genes: WP_143333534.1 or WP_143333611.1 or (WP_004636781.1 and WP_143333611.1)

75. ISC [2Fe-2S] Synthesis II
   FADH2 + 2 Fe2+ + 2 IscS with bound sulfur + IscU with bound [2Fe-2S] cluster => FAD + 6 H+ + 2 IscS sulfur acceptor protein + IscU with two bound [2Fe-2S] clusters  (cytosol)
   Genes: WP_143333534.1 or WP_143333611.1 or (WP_004636781.1 and WP_143333611.1)

76. ISC [4Fe-4S] Reduction
   FADH2 + 2 H+ + IscU with two bound [2Fe-2S] clusters => FAD + IscU with bound [4Fe-4S] cluster  (cytosol)
   Genes: WP_004636781.1 or WP_143333534.1 or WP_143333611.1

77. ISC [4Fe-4S] Transfer
   4 H+ + IscU with bound [4Fe-4S] cluster => [4Fe-4S] iron-sulfur cluster + IscU scaffold protein  (cytosol)
   Genes: WP_004636781.1 or WP_143333534.1 or WP_143333611.1

78. Lipoate synthase
   [4Fe-4S] iron-sulfur cluster + 2 S-Adenosyl-L-methionine + H+ + NAD+ + Octanoate (protein bound) => [2Fe-2S] iron-sulfur cluster + 2 5'-Deoxyadenosine + 2 Fe2+ + Lipoate (protein bound) + 2 L-Methionine + NADH  (cytosol)
   Genes: WP_111973909.1

79. 5'-deoxyadenosine nuclosidase
   5'-Deoxyadenosine + H2O => 5'-deoxyribose + Adenine  (cytosol)
   Genes: WP_143333536.1

80. Adenine transport via proton symport (reversible) (periplasm)
   Adenine [periplasm] + H+ [periplasm] <=> Adenine [cytosol] + H+ [cytosol]
   Genes: WP_111973950.1

81. Iron (II) transport out via antiport (periplasm)
   Fe2+ [cytosol] + H+ [periplasm] + Potassium [periplasm] => H+ [cytosol] + Potassium [cytosol] + Fe2+ [periplasm]

82. Iron (II) transport via ABC system (periplasm)
   ATP [cytosol] + H2O [cytosol] + Fe2+ [periplasm] => ADP [cytosol] + Fe2+ [cytosol] + H+ [cytosol] + Phosphate [cytosol]
   Genes: WP_143333426.1

83. SUF [2Fe-2S] Synthesis II
   ATP + FADH2 + 2 Fe2+ + H2O + SufBCD with bound [2Fe-2S] cluster + 2 SufSE with bound sulfur => ADP + FAD + 7 H+ + Phosphate + SufBCD with two bound [2Fe-2S] clusters + 2 SufSE sulfur acceptor complex  (cytosol)
   Genes: WP_004636787.1 or (WP_004636778.1 and WP_004636787.1) or (WP_004636787.1 and WP_143333655.1) or (WP_004636778.1 and WP_004636787.1 and WP_143333655.1)

84. SUF [4Fe-4S] Reduction
   FADH2 + 2 H+ + SufBCD with two bound [2Fe-2S] clusters => FAD + SufBCD with bound [4Fe-4S] cluster  (cytosol)
   Genes: WP_004636787.1 or (WP_004636778.1 and WP_004636787.1)

85. SUF [4Fe-4S] Transfer
   4 H+ + SufBCD with bound [4Fe-4S] cluster => [4Fe-4S] iron-sulfur cluster + SufBCD scaffold complex  (cytosol)
   Genes: WP_004636778.1 and WP_004636787.1

86. SUF [2Fe-2S] regeneration
   [2Fe-1S] desulfurated iron-sulfur cluster + ATP + H2O + SufBCD scaffold complex + SufSE with bound sulfur => ADP + 5 H+ + Phosphate + SufBCD with bound [2Fe-2S] cluster + SufSE sulfur acceptor complex  (cytosol)
   Genes: WP_004636787.1 or (WP_004636778.1 and WP_004636787.1) or (WP_004636787.1 and WP_143333655.1) or (WP_004636778.1 and WP_004636787.1 and WP_143333655.1)

87. SUF [2Fe-2S] Transfer
   4 H+ + SufBCD with bound [2Fe-2S] cluster => [2Fe-2S] iron-sulfur cluster + SufBCD scaffold complex  (cytosol)
   Genes: WP_004636778.1 and WP_004636787.1

88. SUF Cysteine desulfuration
   L-Cysteine + SufSE sulfur acceptor complex => L-Alanine + SufSE with bound sulfur  (cytosol)
   Genes: WP_143333655.1

89. Iron (II) transport via ABC system (GTP) (periplasm)
   GTP [cytosol] + H2O [cytosol] + Fe2+ [periplasm] => Fe2+ [cytosol] + GDP [cytosol] + H+ [cytosol] + Phosphate [cytosol]
   Genes: WP_004636281.1

90. Potassium transport out via proton antiport (periplasm)
   Potassium [cytosol] + H+ [periplasm] => H+ [cytosol] + Potassium [periplasm]

91. Potassium transport in via proton symport (periplasm)
   H+ [periplasm] + Potassium [periplasm] => H+ [cytosol] + Potassium [cytosol]
   Genes: WP_004635318.1 or WP_112789352.1 or WP_143333664.1 or (WP_004635318.1 and WP_112789352.1)

92. Potassium transport out via proton antiport
   Potassium [cytosol] + H+ [extracellular space] => H+ [cytosol] + Potassium [extracellular space]
   Genes: WP_004635894.1 or WP_111950269.1 or WP_143333519.1

93. Potassium reversible transport  via proton symport
   H+ [extracellular space] + Potassium [extracellular space] => H+ [cytosol] + Potassium [cytosol]
   Genes: WP_112767327.1 or WP_112789352.1 or (WP_004634901.1 and WP_112767327.1)

94. Cadmium (Cd+2) transport out via proton antiport (periplasm)
   Cadmium [cytosol] + H+ [periplasm] + Potassium [periplasm] <=> H+ [cytosol] + Potassium [cytosol] + Cadmium [periplasm]
   Genes: WP_004635595.1

95. Cadmium (Cd+2) transport via diffusion (extracellular to periplasm)
   Cadmium [extracellular space] <=> Cadmium [periplasm]

96. Cadmium (+2) transport in via permease (no H+)
   Cadmium [periplasm] => Cadmium [cytosol]

97. Cadmium transport out via ABC system, EC 3.6.3.3, 3.6.3.46
   ATP [cytosol] + Cadmium [cytosol] + H2O [cytosol] => ADP [cytosol] + H+ [cytosol] + Phosphate [cytosol] + Cadmium [extracellular space]
   Genes: WP_004635972.1 or WP_143333489.1 or WP_143333777.1

98. Cadmium (Cd+2) ABC transporter (periplasm), EC 3.6.3.3, 3.6.3.46
   ATP [cytosol] + Cadmium [cytosol] + H2O [cytosol] => ADP [cytosol] + H+ [cytosol] + Phosphate [cytosol] + Cadmium [periplasm]
   Genes: WP_077316326.1

99. Cobalt transport out via proton antiporter (periplasm)
   Co2+ [cytosol] + H+ [periplasm] + Potassium [periplasm] <=> H+ [cytosol] + Potassium [cytosol] + Co2+ [periplasm]
   Genes: WP_004635595.1

100. Cobalt II transport via ABC system periplasm I
   ATP [cytosol] + H2O [cytosol] + Co2+ [periplasm] => ADP [cytosol] + Co2+ [cytosol] + H+ [cytosol] + Phosphate [cytosol]
   Genes: WP_112788340.1

101. Cobalt (Co+2) ABC transporter (periplasm)
   ATP [cytosol] + Co2+ [cytosol] + H2O [cytosol] => ADP [cytosol] + H+ [cytosol] + Phosphate [cytosol] + Co2+ [periplasm]
   Genes: WP_077316326.1 or WP_143333777.1

102. Cobalt (Co+2) transport via diffusion (extracellular to periplasm)
   Co2+ [extracellular space] <=> Co2+ [periplasm]

103. Nickel transport out via antiport (periplasm)
   Nickel [cytosol] + H+ [periplasm] + Potassium [periplasm] <=> H+ [cytosol] + Potassium [cytosol] + Nickel [periplasm]
   Genes: WP_004635595.1

104. Nickel transport out via antiport (periplasm)
   Zinc [cytosol] + H+ [periplasm] + Potassium [periplasm] <=> H+ [cytosol] + Potassium [cytosol] + Zinc [periplasm]
   Genes: WP_004635595.1

105. Zinc (Zn+2) transport via ABC system (periplasm), EC 3.6.3.5
   ATP [cytosol] + H2O [cytosol] + Zinc [periplasm] => ADP [cytosol] + H+ [cytosol] + Phosphate [cytosol] + Zinc [cytosol]
   Genes: WP_112788340.1 or WP_143333730.1

106. Zinc (Zn+2) ABC transporter, efflux (periplasm), EC 3.6.3.5
   ATP [cytosol] + H2O [cytosol] + Zinc [cytosol] => ADP [cytosol] + H+ [cytosol] + Phosphate [cytosol] + Zinc [periplasm]
   Genes: WP_077316326.1

107. Nickel transport via diffusion (extracellular to periplasm)
   Nickel [extracellular space] <=> Nickel [periplasm]

108. Nickel transport via ABC system (uptake, periplasm), EC 3.6.3.24
   ATP [cytosol] + H2O [cytosol] + Nickel [periplasm] => ADP [cytosol] + H+ [cytosol] + Nickel [cytosol] + Phosphate [cytosol]
   Genes: WP_112788340.1

109. Nickle (Ni+2) ABC transporter (periplasm), EC 3.6.3.24
   ATP [cytosol] + H2O [cytosol] + Nickel [cytosol] => ADP [cytosol] + H+ [cytosol] + Phosphate [cytosol] + Nickel [periplasm]
   Genes: WP_077316326.1

110. Methionine oxidation (spontaneous)
   Hydrogen peroxide + L-Methionine => H2O + L-Methionine Sulfoxide  (cytosol)
   Genes: none (spontaneous)

111. Methionine oxidation 2 (spontaneous)
   Hydrogen peroxide + L-Methionine => H2O + L-methionine-R-sulfoxide  (cytosol)
   Genes: none (spontaneous)

112. L methionine R oxide  H2O2
   Hydrogen peroxide + L-Methionine => H2O + L methionine R oxide  (cytosol)
   Genes: WP_077862175.1

113. L methionine R oxide reductase  trdrd
   Reduced thioredoxin + L methionine R oxide => H2O + L-Methionine + Oxidized thioredoxin  (cytosol)
   Genes: WP_077862175.1

114. L methionine S oxide reductase  H2O2
   Hydrogen peroxide + L-Methionine => H2O + L Methionine S oxide  (cytosol)
   Genes: WP_111949836.1

115. L-Methionine:tRNAMet ligase (AMP-forming), EC 6.1.1.10
   ATP + L-Methionine + TRNA(Met) => L-Methionyl-tRNA (Met) + AMP + Diphosphate  (cytosol)
   Genes: WP_016177703.1

116. 10-Formyltetrahydrofolate:L-methionyl-tRNA N-formyltransferase, EC 2.1.2.9
   L-Methionyl-tRNA (Met) + 10-Formyltetrahydrofolate <=> N-Formylmethionyl-tRNA + H+ + 5,6,7,8-Tetrahydrofolate  (cytosol)
   Genes: WP_004636570.1

117. Folate reductase, EC 1.5.1.3
   2 H+ + 2 NADPH + Folate <=> 2 NADP+ + 5,6,7,8-Tetrahydrofolate  (cytosol)

118. Glycine Cleavage System
   5,6,7,8-Tetrahydrofolate + S-Aminomethyldihydrolipoylprotein => 5,10-Methylenetetrahydrofolate + Dihydrolipolprotein + Ammonia  (cytosol)
   Genes: WP_004636377.1

119. Glycine Cleavage System
   NAD+ + Dihydrolipolprotein <=> H+ + NADH + Lipoylprotein  (cytosol)
   Genes: WP_143333372.1 or WP_004636377.1

120. Glycine Cleavage System
   Glycine + H+ + Lipoylprotein <=> S-Aminomethyldihydrolipoylprotein + CO2  (cytosol)
   Genes: WP_143333374.1 or (WP_004636371.1 and WP_077862299.1) or WP_004636375.1

121. 5,10-methylenetetrahydrofolate reductase (FADH2), EC 1.7.99.5, 1.5.1.20
   FADH2 + H+ + 5,10-Methylenetetrahydrofolate => 5-Methyltetrahydrofolate + FAD  (cytosol)

122. Thioredoxin reductase (NADPH), EC 1.8.1.9, 1.6.4.5
   H+ + NADPH + Oxidized thioredoxin => NADP+ + Reduced thioredoxin  (cytosol)
   Genes: WP_004635878.1 or WP_040377069.1 or WP_111950375.1 or WP_112779206.1 or WP_112779347.1

123. Adenosine 5'-phosphosulfate reductase;, EC 1.8.4.10
   Adenosine 5'-phosphosulfate + Reduced thioredoxin => AMP + 2 H+ + Sulfite + Oxidized thioredoxin  (cytosol)

124. SULRi
   5 H+ + 3 NADPH + Sulfite => 3 H2O + Hydrogen sulfide + 3 NADP+  (cytosol)
   Genes: WP_077862420.1

125. Hydrogen peroxide reductase (thioredoxin), EC 1.11.1.16
   Hydrogen peroxide + Reduced thioredoxin => 2 H2O + Oxidized thioredoxin  (cytosol)
   Genes: WP_004635878.1 or WP_040377069.1

126. ISC [2Fe-2S] Transfer
   4 H+ + IscU with bound [2Fe-2S] cluster => [2Fe-2S] iron-sulfur cluster + IscU scaffold protein  (cytosol)
   Genes: WP_004636781.1 or WP_143333534.1 or WP_143333611.1

127. Phosphopantothenate-cysteine ligase, EC 6.3.2.5
   D-4'-Phosphopantothenate + CTP + L-Cysteine => N-((R)-4-Phosphopantothenoyl)-L-cysteine + CDP + H+ + Phosphate  (cytosol)
   Genes: WP_143333282.1

128. L-Cysteine:tRNA(Cys) ligase (AMP-forming), EC 6.1.1.15, 6.1.1.16
   TRNA(Cys) + ATP + L-Cysteine => L-Cysteinyl-tRNA(Cys) + AMP + Diphosphate  (cytosol)
   Genes: WP_004635103.1

129. O-succinylhomoserine lyase (L-cysteine), EC 2.5.1.48
   L-Cysteine + O-Succinyl-L-homoserine <=> L-Cystathionine + H+ + Succinate  (cytosol)
   Genes: WP_002480873.1

130. Cystathionine b-lyase, EC 4.4.1.8
   H2O + L-Cystathionine => L-Homocysteine + Ammonium + Pyruvate  (cytosol)
   Genes: WP_112789263.1

131. D-Serine Ammonia-lyase
   D-Serine <=> Ammonia + H+ + Pyruvate  (cytosol)
   Genes: WP_004636752.1

132. L-ascorbate transport via PEP:Pyr PTS
   L-Ascorbate + Phosphoenolpyruvate <=> L-Ascorbate 6-phosphate + Pyruvate  (cytosol)
   Genes: (WP_013711124.1 and WP_004635730.1) or (WP_012211589.1 and WP_143333576.1) or WP_004635731.1

133. protein-N(pi)-phosphohistidine:D-ascorbate 6-phosphotransferase
   L-Ascorbate + Protein N(pi)-phospho-L-histidine <=> L-Ascorbate 6-phosphate + A [protein]-L-histidine  (cytosol)
   Genes: QDO90923.1

134. Rxn07486
   L-xylo-hex-3-ulonolactone + H+ + Protein N(pi)-phospho-L-histidine <=> L-Ascorbate 6-phosphate + A [protein]-L-histidine  (cytosol)
   Genes: QDO90922.1

135. protein-N(pi)-phosphohistidine:D-sorbitol 6-phosphotransferase
   Sorbitol + Protein N(pi)-phospho-L-histidine <=> A [protein]-L-histidine + D-Sorbitol 6-phosphate  (cytosol)
   Genes: WP_016179066.1

136. Isochorismatase, EC 3.3.2.1
   Isochorismate + H2O <=> 2,3-Dihydro-2,3-dihydroxybenzoate + Pyruvate  (cytosol)
   Genes: WP_005607643.1

137. 2,3-dihydro-2,3-dihydroxybenzoate dehydrogenase, EC 1.3.1.28
   2,3-Dihydro-2,3-dihydroxybenzoate + NAD+ <=> 2,3-Dihydroxybenzoate + H+ + NADH  (cytosol)
   Genes: WP_004635289.1

138. 2,3-dihydroxybenzoate adenylate synthase, EC 2.7.7.58
   2,3-Dihydroxybenzoate + ATP + H+ => (2,3-Dihydroxybenzoyl)adenylate + Diphosphate  (cytosol)

139. Enterochelin synthase
   3 (2,3-Dihydroxybenzoyl)adenylate + 3 L-seryl-AMP => 6 AMP + Enterochelin + 9 H+  (cytosol)

140. Enterochelin Esterase, EC 3.1.1.-
   Enterochelin + 3 H2O => 3 2,3-dihydroxybenzoylserine + 3 H+  (cytosol)
   Genes: WP_143333733.1

141. 2,3-dihydroxybenzoylserine hydrolase
   2,3-dihydroxybenzoylserine + H2O => 2,3-Dihydroxybenzoate + L-Serine  (cytosol)

142. L-serine dehydrogenase, EC 1.1.1.276
   NADP+ + L-Serine <=> 2-Aminomalonate semialdehyde + H+ + NADPH  (cytosol)
   Genes: WP_143333545.1

143. D-serine dehydrogenase
   NADP+ + D-Serine <=> 2-Aminomalonate semialdehyde + H+ + NADPH  (cytosol)
   Genes: WP_143333036.1 or WP_004635063.1

144. Phosphatidylserine syntase (n-C12:0), EC 2.7.8.8
   CDP-1,2-didodecanoylglycerol + L-Serine => CMP + H+ + Phosphatidylserine (didodecanoyl, n-C12:0)  (cytosol)

145. Phosphatidylserine decarboxylase (n-C12:0), EC 4.1.1.65
   H+ + Phosphatidylserine (didodecanoyl, n-C12:0) => CO2 + Phosphatidylethanolamine (didodecanoyl, n-C12:0)  (cytosol)

146. Phosphatidylethanolamine transport via ABC system (n-C12:0, periplasm)
   ATP [cytosol] + H2O [cytosol] + Phosphatidylethanolamine (didodecanoyl, n-C12:0) [cytosol] => ADP [cytosol] + H+ [cytosol] + Phosphate [cytosol] + Phosphatidylethanolamine (didodecanoyl, n-C12:0) [periplasm]
   Genes: WP_143333084.1 or WP_143333430.1

147. Phospholipase A2 (phosphatidylethanolamine, n-C12:0) (periplasm)
   H2O + Phosphatidylethanolamine (didodecanoyl, n-C12:0) => 1-Acyl-sn-glycero-3-phosphoethanolamine (n-C12:0) + Dodecanoate (n-C12:0) + H+  (periplasm)